MNXR167510: reaction in the MetaNetX namespace

Reaction: 1-hexadecanoyl-sn-glycerol (MNXM1107665) + 1,2-di-(9Z-octadecenoyl)-sn-glycero-3-phosphocholine (MNXM1364449) = (9Z-octadecenoyl)-sn-glycero-3-phosphocholine (MNXM145537) + 1-hexadecanoyl-3-(9Z)-octadecenoyl-sn-glycerol (MNXM727496)
Not balanced or not checked.

The same reaction in each source database:
- Rhea 38727: 1-hexadecanoyl-sn-glycerol + 1,2-di-(9Z-octadecenoyl)-sn-glycero-3-phosphocholine = 1-hexadecanoyl-3-(9Z)-octadecenoyl-sn-glycerol + (9Z-octadecenoyl)-sn-glycero-3-phosphocholine
